Pyridoxine 5'-phosphate biosynthesis in Vibrio campbellii (strain ATCC BAA-1116)

Class: Cofactor biosynthesis

Sub-pathway: pyridoxine 5'-phosphate from D-erythrose 4-phosphate
Step 1 of 5: D-erythrose-4-phosphate dehydrogenase, gene epd (VIBHAR_03566), UniProt A7MTQ2, EC 1.2.1.72
  D-erythrose 4-phosphate + NAD(+) + H2O = 4-phospho-D-erythronate + NADH + 2 H(+) [RHEA:12056]
  Location: Cytoplasm
  Function: Catalyzes the NAD-dependent conversion of D-erythrose 4-phosphate to 4-phosphoerythronate.
  Evidence for the pathway: by sequence model
